2,2-bis(4-hydroxyphenyl)-1,1,1-trichloroethane
Danio rerio, Comparative Toxicogenomics Database, MeSH C404910

Interactions in context:
- 2,2-bis(4-hydroxyphenyl)-1,1,1-trichloroethane inhibits the reaction [[6-fluorotestosterone co-treated with Norgestrel] binds to and results in increased activity of AR protein] (PMID 33049310)
- 2,2-bis(4-hydroxyphenyl)-1,1,1-trichloroethane binds to and results in increased activity of ESR1 protein (PMID 33049310)
- 2,2-bis(4-hydroxyphenyl)-1,1,1-trichloroethane binds to and results in increased activity of ESR2A protein (PMID 33049310)
- 2,2-bis(4-hydroxyphenyl)-1,1,1-trichloroethane binds to and results in increased activity of ESR2B protein (PMID 33049310)
